SynGO synapse annotation of Slc17a6
Organism: Rattus norvegicus
Type: Gene Ontology causal activity model
Rationale: The paper is the first description of VGLUT2 (formally called DNPI) as a glutamate transporter. Figure 7c-e shows the stable expression of VGLUT2 in PC12 cells. Figure 8a presents the [3H]L-glutamate uptake in a fraction of light membranes that include synaptic-like microvesicles prepared by lysing PC12 cells that stably express VGLUT2. The figure shows that these membranes take up more glutamate then the WT control (where no expression of VGLUT2 can be detected). Figure 8c shows specificity of the transporter to glutamate, since the inclusion of non-lablelled glutamate is blocked [3H]L-glutamate uptake. Non-labelled L-aspartate, D-aspartate, glycine, or γ-aminobutyric acid had no effect on [3H]L-glutamate uptake.. Experimental description: To determine whether DNPI transports glutamate into secretory vesicles, we used heterologous expression in rat pheochromocytoma PC12 cells.
Gene products: Slc17a6

Annotated activities:
1. activity of Slc17a6 [PMID 11502256]
   part of: neurotransmitter loading into synaptic vesicle [PMID 11502256]